Pathway figure: LncRNA Expression Profiles in Systemic Lupus Erythematosus and Rheumatoid Arthritis: Emerging Biomarkers and Therapeutic Targets
Paper: LncRNA Expression Profiles in Systemic Lupus Erythematosus and Rheumatoid Arthritis: Emerging Biomarkers and Therapeutic Targets. Han Wu, et al. Front Immunol. 2021;12:792884. PMC8732359, F1
Possible Homo sapiens genes, matched automatically to the figure's text: YPEL4, OASL, OAS3, OAS2, GAS5, CD4, MEG3, HOTAIR, H19, XIST, MIR6089, LERFS, ROCK2, MTOR, NOD2, SDC1, LTB
Possible Mus musculus genes, matched automatically to the figure's text: ap, Apk, Ypel4, Oas3, Oas2, Gas5, Cd4, Meg3, Hotair, H19, Xist, Rock2, Mtor, Nod2, Sdc1, Ltb

Caption: The potential mechanisms of lncRNAs in SLE and RA. (A) lncRNA NEAT1 is overexpressed in G-MDSCs and induces the promotion of G-MDSCs on IFN-I signaling activation of B cells, contributing to the pathogenesis of SLE; lnc5150 and GAS5 in serum participate in the regulation of the MAPK signaling pathway, and promote the inflammatory response of SLE; lncRNA YPEL4 in serum promotes the onset of SLE through FcγR-mediated phagocytosis; lncRNA NEAT1 in PBMCs affects the expression of inflammatory mediators through activating the MAPK signaling pathway; lncRNA MALAT1 is overexpressed in PBMCs and can modulate the SIRT1 pathway directly, then promote the inflammatory response of SLE; lncRNA GAS5 in CD4+ T cells can upregulate E4BP4 by inhibiting miR-92a-3p and attenuating the self-reactivity of CD4+ T cells, playing a protective role in SLE; LincRNA00892 can activate CD4+ T by targeting hnRNP K and subsequently up-regulating the expression of CD40L, thereby playing a pathogenic role in SLE; lncRNA MALAT1 in CD4+ T cells can participate in type I interferon-mediated SLE by up-regulating OAS2, OAS3 and OASL. (B) lncRNA NEAT1 shuttled by PBMC-derived exosomes plays critical role in the development of RA by acting as a ceRNA for miR144-3p to restrict its function, and thus increase the expression of the miR144-3p-targeted gene ROCK2; lncRNA GAS5 in the serum of patients with RA activates the AMPK pathway; lncRNA MEG3 acts as ceRNA to inhibit inflammation by down-regulating AKT/mTOR signaling pathways; lncRNA HIX003209 in LPS-treated chondrocytes promotes the proliferation and activation of macrophages by modulating the inhibitory effect of the IκBα/NF-κB signaling pathway; lncRNA HOTAIR inhibits the activation of NF-κB in chondrocytes and reduce inflammation of RA; lncRNA-H19 acts as the ceRNA of miR-124a to inhibit the proliferation and invasion of RASF; lncRNA ITSN1-2 inhibits the NOD2/RIP2 signaling pathway and reduces the proliferation and inflammation of RA-FLS; GAS5 in FLS acts as a ceRNA to directly target miR-222-3p, upregulates the expression of Sirt1 and inhibits the proliferation and inflammation of RA; lncRNA XIST can inhibit the proliferation of SFs by promotion of of miR-126-3p/NF-κB pathway, thereby playing a protective role in RA; lncRNA ZNF667-AS1 is overpressed in RA-FLS, which plays a protective role in RA by sponging miR-523-3p and thus inactivation of JAK/STAT signaling pathway; LncRNA LERFS is lowly expressed in RA-FLS and can promote synovial aggression and joint destruction by interacting with hnRNP Q; lncRNA FOXD2-AS1 can promote the proliferation and invasion of RA-FLS through regulating the miR-331-3p/PIAS3 pathway; lncRNA linc00152 is up-regulate in RA-FLS, which can promote TAK1 expression by targeting miR-103a and thus activate the NF-κB pathway; lncRNA AL928768.3 and lnc-AC091493.1 can regulate their target mRNAs (e.g., SDC1, LTB), and thus implicate in the abnormal immune response of RA or promote the proliferation of FLS via multiple pathways in patients with RA. Also, transcription factor YY1 can promote linc00152 expression directly, and thus forming a linc00152/NF-κB feedback loop, which can promote RA-FLS inflammation.
